N(7)-methylguanine-tRNA biosynthesis in Chlamydia muridarum (strain MoPn / Nigg)

Class: tRNA modification

Member: tRNA (guanine-N(7)-)-methyltransferase, gene trmB (TC_0216), UniProt Q9PL91, EC 2.1.1.33
  guanosine(46) in tRNA + S-adenosyl-L-methionine = N(7)-methylguanosine(46) in tRNA + S-adenosyl-L-homocysteine [RHEA:42708]
  Function: Catalyzes the formation of N(7)-methylguanine at position 46 (m7G46) in tRNA.
  Evidence for the pathway: by sequence model
